MNXR124054: reaction in the MetaNetX namespace

Reaction: H(+) (MNXM1) [side 1] + methyl beta-D-galactoside (MNXM3304) [side 1] + ADP (MNXM40333) [side 1] + phosphate (MNXM9) [side 1] = methyl beta-D-galactoside (MNXM3304) [side 2] + ATP (MNXM3) [side 1] + H2O (WATER) [side 1]
Mass and charge balanced. Transport between compartments.
Compounds:
- H(+) (MNXM1; mnx:PROTON), H, charge 1, SMILES [H+]
- methyl beta-D-galactoside (MNXM3304; chebi:17540), C7H14O6, charge 0, SMILES CO[C@@H]1O[C@H](CO)[C@H](O)[C@H](O)[C@H]1O
- ADP (MNXM40333; chebi:456216), C10H12N5O10P2, charge -3, SMILES NC1=NC=NC2=C1N=CN2[C@@H]1O[C@H](COP(=O)([O-])OP(=O)([O-])[O-])[C@@H](O)[C@H]1O
- phosphate (MNXM9; chebi:43474), HO4P, charge -2, SMILES [H]OP(=O)([O-])[O-]
- ATP (MNXM3; chebi:30616), C10H12N5O13P3, charge -4, SMILES NC1=NC=NC2=C1N=CN2[C@@H]1O[C@H](COP(=O)([O-])OP(=O)([O-])OP(=O)([O-])[O-])[C@@H](O)[C@H]1O
- H2O (WATER; mnx:WATER), H2O, charge 0, SMILES [H]O[H]

The same reaction in each source database:
- MetaCyc TRANS-RXN0-541: methyl-beta-D-galactoside [outside] + ATP [inside] + H2O [inside] => methyl-beta-D-galactoside [inside] + ADP [inside] + phosphate [inside] + H+ [inside]
- ModelSEED rxn43451: H2O [inside] + ATP [inside] + Methyl beta-D-galactoside [outside] = ADP [inside] + Phosphate [inside] + H+ [inside] + Methyl beta-D-galactoside [inside]
